Organism: Homo sapiens
Source: PhosphoSitePlus regulatory sites

Modified sites with a known effect (1):
- S92 phosphorylation: VKDIRWLsPHSALHV | domain RUN | process: carcinogenesis, induced; autophagy, induced; apoptosis, induced | PMID 38307028

Protein: RUBCN (rubicon autophagy regulator)
Protein type: Unknown function
UniProt: Q92622
